Reaction: 2-Oxohept-3-enedioate + H2O <=> 2,4-Dihydroxyhept-2-enedioate
KEGG reaction R04132

Equation:
2-Oxohept-3-enedioate + H2O <=> 2,4-Dihydroxyhept-2-enedioate

Compounds:
* H2O (C00001, H2O)
* 2-Oxohept-3-enedioate (C03063, C7H8O5)
* 2,4-Dihydroxyhept-2-enedioate (C06201, C7H10O6)

Substrate-product pairs:
* 2-Oxohept-3-enedioate / 2,4-Dihydroxyhept-2-enedioate (RC02595)

Pathways:
* Tyrosine metabolism (map00350)
* Metabolic pathways (map01100)
* Microbial metabolism in diverse environments (map01120)

Enzymes:
* (EC 4.2.1.-)

Orthologs:
* 2-oxo-hept-3-ene-1,7-dioate hydratase (hpaH, K02509)
